Pathway: thiamine diphosphate biosynthesis
Organism: Aliivibrio salmonicida (strain LFI1238) (Vibrio salmonicida (strain LFI1238))

Class: Cofactor biosynthesis

Member: Phosphomethylpyrimidine synthase, gene thiC (VSAL_I2983), UniProt B6EGV1, EC 4.1.99.17
  5-amino-1-(5-phospho-beta-D-ribosyl)imidazole + S-adenosyl-L-methionine = 4-amino-2-methyl-5-(phosphooxymethyl)pyrimidine + CO + 5'-deoxyadenosine + formate + L-methionine + 3 H(+) [RHEA:24840]
  Cofactors: [4Fe-4S] cluster
  Evidence for the pathway: by sequence model
Member: Thiazole synthase, gene thiG (VSAL_I2987), UniProt B6EGV5, EC 2.8.1.10
  [ThiS sulfur-carrier protein]-C-terminal-Gly-aminoethanethioate + 2-iminoacetate + 1-deoxy-D-xylulose 5-phosphate = [ThiS sulfur-carrier protein]-C-terminal Gly-Gly + 2-[(2R,5Z)-2-carboxy-4-methylthiazol-5(2H)-ylidene]ethyl phosphate + 2 H2O + H(+) [RHEA:26297]
  Location: Cytoplasm
  Evidence for the pathway: by sequence model
Member: tRNA sulfurtransferase, gene thiI (VSAL_I0938), UniProt B6EIB2, EC 2.8.1.4
  [ThiI sulfur-carrier protein]-S-sulfanyl-L-cysteine + a uridine in tRNA + 2 reduced [2Fe-2S]-[ferredoxin] + ATP + H(+) = [ThiI sulfur-carrier protein]-L-cysteine + a 4-thiouridine in tRNA + 2 oxidized [2Fe-2S]-[ferredoxin] + AMP + diphosphate [RHEA:24176]
  [ThiS sulfur-carrier protein]-C-terminal Gly-Gly-AMP + S-sulfanyl-L-cysteinyl-[cysteine desulfurase] + AH2 = [ThiS sulfur-carrier protein]-C-terminal-Gly-aminoethanethioate + L-cysteinyl-[cysteine desulfurase] + A + AMP + 2 H(+) [RHEA:43340]
  Location: Cytoplasm
  Function: Catalyzes the ATP-dependent transfer of a sulfur to tRNA to produce 4-thiouridine in position 8 of tRNAs, which functions as a near-UV photosensor. Also catalyzes the transfer of sulfur to the sulfur carrier protein ThiS, forming ThiS-thiocarboxylate. This is a step in the synthesis of thiazole, in the thiamine biosynthesis pathway. The sulfur is donated as persulfide by IscS.
  Evidence for the pathway: by sequence model

Sub-pathway: 4-methyl-5-(2-phosphoethyl)-thiazole from 5-(2-hydroxyethyl)-4-methylthiazole
Step 1 of 1: Hydroxyethylthiazole kinase, gene thiM (VSAL_II0491), UniProt B6ERB4, EC 2.7.1.50
  5-(2-hydroxyethyl)-4-methylthiazole + ATP = 4-methyl-5-(2-phosphooxyethyl)-thiazole + ADP + H(+) [RHEA:24212]
  Cofactors: Mg(2+)
  Function: Catalyzes the phosphorylation of the hydroxyl group of 4-methyl-5-beta-hydroxyethylthiazole (THZ).
  Evidence for the pathway: by sequence model
